YWHAQ (Homo sapiens): relations recorded in Comparative Toxicogenomics Database
Gene-to-gene relations here were derived automatically, often by joining two papers through a shared chemical. They need not mean that one gene acts on the other.

YWHAQ has its expression controlled by FGF2 [PMID 37664457].
YWHAQ has its state changed by ABCC1 [PMID 12018890, 23052202, 33070465]; AQP9 [PMID 15336539, 16968895, 19100828, 23563754, 25953102, 33070465]; CSF3 [PMID 22940758, 33070465]; FLOT1 [PMID 22669515, 25895662]; FLOT2 [PMID 22669515, 25895662]; OGA; SLC2A1 [PMID 17064664, 33070465].
YWHAQ is affected by 3,3'-Dichlorobenzidine [PMID 24604609]; 4,4'-sulfonyldiphenol [PMID 34186270]; 4-hydroxyphenyl retinamide [PMID 17110918]; AICA ribonucleotide [PMID 33070465]; Arsenic [PMID 35994080]; Arsenic Trioxide [PMID 33070465]; Bisphenol B [PMID 34186270]; Copper [PMID 30911355]; FR900359 [PMID 37730182]; Glyphosate [PMID 31295307]; Resveratrol [PMID 25533949]; Thiotepa [PMID 10822281]; acetylsalicylic acid [PMID 15928584]; acrolein [PMID 32845096]; aminoglutethimide [PMID 26102013]; atrazine [PMID 22378314]; benzatropine [PMID 34122009]; benzo[a]pyrene [PMID 22228805, 33411230]; bisphenol A [PMID 25181051, 30903817, 34186270, 35999755]; caffeine [PMID 11835680]; carbamazepine [PMID 24752500]; chelator [PMID 30911355]; chloropicrin [PMID 26352163]; chloroquine [PMID 33070465]; clozapine [PMID 34122009].
YWHAQ is affected by copper(II) sulfate [PMID 19549813]; diclofenac [PMID 24752500]; doxorubicin [PMID 29803840]; enzyme inhibitor [PMID 23301498]; hydralazine [PMID 17183730]; hydrogen peroxide [PMID 20044591]; indole-3-methanol [PMID 29992829]; ivermectin [PMID 32959892]; ozone [PMID 32845096, 35430440]; paclitaxel [PMID 10822281]; phenethyl isothiocyanate; poly(propyleneimine) analog [PMID 16308212]; quercetin [PMID 23727915]; retinoid [PMID 28886987]; ribonucleotide; silicon dioxide [PMID 25895662]; sodium arsenite [PMID 24942733]; sulforaphane; triphenyltin analog [PMID 31634547]; uranium atom [PMID 15672453]; valproic acid [PMID 17183730, 29154799].
YWHAQ is in a complex with ABL1; CDC25C; LRRK2; XPO1.